Organism: Homo sapiens
Source: UniProt keyword, keyword

Members (38):
1. EPCAM, MAGEA1, MAGEA10, MAGEA11, MAGEA12, MAGEA2B, MAGEA3, MAGEA4, MAGEA5P, MAGEA6, MAGEA8, MAGEA9B, MAGEB1, MAGEB10, MAGEB16, MAGEB18, MAGEB2, MAGEB3, MAGEB4, MAGEB5, MAGEB6, MAGEC1, MAGEC2, MAGEC3, MAGED1, MAGED2, MAGED4, MAGEE1, MAGEE2, MAGEF1, MAGEH1, NSMCE3, NUDCD1, PNMA1, PNMA2, PNMA3, TACSTD2, TYR

Category: Tumor antigen